guanylylpyridinol adenylase
EC 2.7.7.110
Also called: hcgE (gene name)

Reactions in KEGG:
* ATP + Guanylylpyridinol <=> Guanylylpyridinol adenylate + Diphosphate (R13520)

Orthologs:
* guanylylpyridinol adenylase (hcgE, K28010)
